2-[(L-alanin-3-ylcarbamoyl)methyl]-3-(2-aminoethylcarbamoyl)-2-hydroxypropanoate (cpd34240) in ModelSEED biochemistry

formula C11H20N4O7, charge 0, mass 233.2; SMILES [NH3+]CCNC(=O)CC(O)(CC(=O)NC[C@H]([NH3+])C(=O)[O-])C(=O)[O-]; InChIKey GKMWYFDLBOVUPV-OCAOPBLFSA-N

Synonyms: L-2,3-diaminopropanoyl-citryl-diaminoethane

MetaCyc CPD-21433

Formed in:
- ATP + L-2,3-Diaminopropionate + 2-[(2-aminoethylcarbamoyl)methyl]-2-hydroxybutanedioate <=> PPi + AMP + 2-[(L-alanin-3-ylcarbamoyl)methyl]-3-(2-aminoethylcarbamoyl)-2-hydroxypropanoate (rxn45007, EC 6.3.2.ac)
Consumed in:
- ATP + 2-Oxoglutarate + 2-[(L-alanin-3-ylcarbamoyl)methyl]-3-(2-aminoethylcarbamoyl)-2-hydroxypropanoate <=> PPi + AMP + H+ + staphyloferrin B (rxn42395, EC 6.3.2.ad)